β-alanine biosynthesis III

Source: MetaCyc pathway diagram

Processes:
1. asp + H+ => β-alanine + CO2
   catalysed by: b0131 (PanD α cleavage product, PanD β cleavage product) (inhibited by hydroxylamine, sodium tetrahydridoborate, D-cycloserine, hydrazine, D-serine); MfnA

Identifier: PWY-5155
